Pathway: LPS lipid A biosynthesis
Organism: Tropheryma whipplei (strain TW08/27) (Whipple's bacillus)

Class: Bacterial outer membrane biogenesis

Member: Bifunctional protein GlmU, gene glmU (TW584), UniProt Q83NE5, EC 2.7.7.23, 2.3.1.157
  alpha-D-glucosamine 1-phosphate + acetyl-CoA = N-acetyl-alpha-D-glucosamine 1-phosphate + CoA + H(+) [RHEA:13725]
  N-acetyl-alpha-D-glucosamine 1-phosphate + UTP + H(+) = UDP-N-acetyl-alpha-D-glucosamine + diphosphate [RHEA:13509]
  Cofactors: Mg(2+)
  Location: Cytoplasm
  Evidence for the pathway: by sequence model
